MNXR151753: tetrahydrobiopterin:NADP+ oxidoreductase (6-pyruvoyltetrahydropterin-forming)

Reaction: (6R)-L-erythro-5,6,7,8-tetrahydrobiopterin + 2 NADP(+) = 2 H(+) + 6-pyruvoyl-5,6,7,8-tetrahydropterin + 2 NADPH
Mass and charge balanced.
Compounds:
- (6R)-L-erythro-5,6,7,8-tetrahydrobiopterin (MNXM1364259; chebi:59560), C9H15N5O3, charge 0, SMILES C[C@H](O)[C@H](O)[C@H]1CNC2=C(N1)C(=O)NC(N)=N2
- NADP(+) (MNXM5; chebi:58349), C21H25N7O17P3, charge -3, SMILES NC(=O)C1=CC=C[N+]([C@@H]2O[C@H](COP(=O)([O-])OP(=O)([O-])OC[C@H]3O[C@@H](N4C=NC5=C4N=CN=C5N)[C@H](OP(=O)([O-])[O-])[C@@H]3O)[C@@H](O)[C@H]2O)=C1
- H(+) (MNXM1; mnx:PROTON), H, charge 1, SMILES [H+]
- 6-pyruvoyl-5,6,7,8-tetrahydropterin (MNXM722720; chebi:136564), C9H11N5O3, charge 0, SMILES CC(=O)C(=O)[C@H]1CNC2=C(N1)C(=O)NC(N)=N2
- NADPH (MNXM738702; chebi:57783), C21H26N7O17P3, charge -4, SMILES NC(=O)C1=CN([C@@H]2O[C@H](COP(=O)([O-])OP(=O)([O-])OC[C@H]3O[C@@H](N4C=NC5=C4N=CN=C5N)[C@H](OP(=O)([O-])[O-])[C@@H]3O)[C@@H](O)[C@H]2O)C=CC1
EC numbers: 1.1.1.153 (sepiapterin reductase (L-erythro-7,8-dihydrobiopterin forming))

The same reaction in each source database:
- KEGG R08208 (tetrahydrobiopterin:NADP+ oxidoreductase (6-pyruvoyltetrahydropterin-forming)): Tetrahydrobiopterin + 2 NADP+ <=> 6-Pyruvoyltetrahydropterin + 2 NADPH + 2 H+
- MetaCyc RXN-8853: (6R)-L-erythro-5,6,7,8-tetrahydrobiopterin + 2 NADP+ <= (6R)-6-pyruvoyl-5,6,7,8-tetrahydropterin + 2 NADPH + 2 H+
- Rhea 32627: (6R)-L-erythro-5,6,7,8-tetrahydrobiopterin + 2 NADP(+) = 6-pyruvoyl-5,6,7,8-tetrahydropterin + 2 NADPH + 2 H(+)
- ModelSEED rxn11742 (R08208; 7,8-dihydrobiopterin:NADP+ oxidoreductase; SR; sepiapterin reductase [(6R)-tetrahydrobiopterin-forming]): 2 NADP + Tetrahydrobiopterin = 2 NADPH + 2 H+ + 6-Pyruvoyltetrahydropterin
- VMH SPR: 2 h + 2 Nicotinamide adenine dinucleotide phosphate - reduced + 6-pyruvoyl-5,6,7,8-tetrahydropterin => 2 Nicotinamide adenine dinucleotide phosphate + 5,6,7,8-tetrahydrobiopterin
- VMH SPRn: 2 h + 6-pyruvoyl-5,6,7,8-tetrahydropterin + 2 Nicotinamide adenine dinucleotide phosphate - reduced => 2 Nicotinamide adenine dinucleotide phosphate + 5,6,7,8-tetrahydrobiopterin
